Pathway: gluconeogenesis
Organism: Saccharomyces cerevisiae (strain RM11-1a) (Baker's yeast)

Class: Carbohydrate biosynthesis

Member: L-serine dehydratase, gene SDL1, UniProt B3LU13, EC 4.3.1.17
  L-serine = pyruvate + NH4(+) [RHEA:19169]
  Cofactors: pyridoxal 5'-phosphate
  Location: Cytoplasm
